Decreased, Calcium influx
Key event 52, AOP-Wiki

Level of organisation: Cellular
Cell type: neuron
Component: process calcium ion transport (GO:0006816), object calcium ion (CHEBI:39124), action decreased
Upstream events: Inhibition, NMDARs
Downstream events: Reduced levels of BDNF
Taxa (evidence): human (high), rat (high), mice (high), zebrafish (high)

Part of:
- Chronic binding of antagonist to N-methyl-D-aspartate receptors (NMDARs) during brain development leads to neurodegeneration with impairment in learning and memory in aging (AOP 12, as key event)
- Chronic binding of antagonist to N-methyl-D-aspartate receptors (NMDARs) during brain development induces impairment of learning and memory abilities (AOP 13, as key event)

How it works:
Biological state: Under physiological resting conditions of the cell, the free intracellular Ca2+ reaches around 100 nM, whereas the extracellular Ca2+ can be found at higher concentrations of 1.2 mM that under certain stimulus may invade the cell (Berridge et al, 2000). Six to seven oxygen atoms surround Ca2+, whereas the protein chelator of Ca2+ is the EF motif that is present in many proteins such as calmodulin (Clapham, 2007). The EF-hand is a helix-loop-helix calcium-binding motif in which two helices pack together at an angle of approximately 90 degrees (Lewit-Bentley and Réty, 2000). The two helices are separated by a loop region where calcium actually binds. The EF notation for the motif is derived from the notation applied to the structure of parvalbumin, in which the E and F helices were originally identified as forming this calcium-binding motif.
Biological compartments: Ca2+ ions accumulate in the cytoplasm, cellular organelles (e.g. mitochondria and endoplasmic reticulum) and nucleus in response to diverse classes of stimuli.
General role in biology: In order to adapt to altered stimulus from exposure to different environmental factors, cells require signal transmission. However, signalling needs messengers whose concentration is modified upon stimulus (Clapham, 2007). Ca2+ ions act as an important intracellular messenger playing the role of ubiquitous signalling molecules and consequently regulate many different cellular functions (Berridge, 2012; Hagenston and Bading, 2011). Given its important role in processes that are fundamental to all cell types, Ca2+ homeostasis is tightly regulated by intracellular and extracellular mechanisms (Barhoumi et al., 2010). Intracellular Ca2+ concentration is regulated by opening or closing channels in the plasma membrane. Additionally, the Ca2+ ions can be released from intracellular stores of the endoplasmic reticulum (ER) through ryanodine receptors (RYRs) or inositol 1,4,5-trisphosphate receptors (InsP3Rs). Ca2+ homeostasis is also regulated by the mechanisms that remove Ca2+ from the cytosol, for example pumps in both cell membrane and ER membrane. In addition, cytosolic Ca2+ regulation involves accumulation of Ca2+ in mitochondria that have the capacity to buffer the excess of cytoplasmic Ca2+ ions. In neurons, Ca2+ ions regulate many critical functions. Firstly, they contribute to dendritic electrical signalling, producing postsynaptic depolarization by the current carried by Ca2+ ions. Secondly, Ca2+ activates Ca2+-sensitive proteins such as different kinases, calcineurin and calpain, triggering signalling pathways critical for cell physiology. Modification of the gene transcription is the final outcome of the Ca2+ ions impact on long-term modifications affecting neurotransmitters release (reviewed in Neher and Sakaba, 2008), neuronal differentiation, synapse function and cell viability (Clapham, 2007; Higley and Sabatini, 2012). Thus, the Ca2+ that enters and accumulates in cytoplasm and nucleus is a central signalling molecule that regulates synapse and neuronal cell function, including learning and memory processes (Berridge, 2012; Hagenston and Bading, 2011).

How it is measured or detected:
Methods that have been previously reviewed and approved by a recognized authority should be included in the Overview section above. All other methods, including those well established in the published literature, should be described here. Consider the following criteria when describing each method: 1. Is the assay fit for purpose? 2. Is the assay directly or indirectly (i.e. a surrogate) related to a key event relevant to the final adverse effect in question? 3. Is the assay repeatable? 4. Is the assay reproducible?
No OECD method is available to measure intracellular Ca2+.
The gold standard method for measuring Ca2+ current through NMDA receptor is patch clamp electrophysiology (Blanke and VanDongen, 2009).
In vitro, well-established flow cytometric or high content imaging analysis with specific fluorescent dyes (Ca2+-sensitive fluorophores) such as Fura-2, Oregon Green-BAPTA, Fluo-4 and X-Rhod exist for determination of intracellular Ca2+ concentration. The use of different fluorometric calcium indicators in neuroscience and neurotoxicology have been recently reviewed by Grienberger and Konnerth (2012) and Calvo et al (2015).
Barhoumi et al. 2010 summarised all the methods to measure cytosolic Ca2+ alterations due to exposure to neurotoxic compounds, including steady state, short-term kinetic measurements of stimulated Ca2+ transients and dynamic measurements. This paper further discusses the strengths and weaknesses of each approach in intracellular Ca2+ measurements and its applicability in high throughput screening.
For quantitative estimation of Ca2+ in dendritic spines, besides of Ca2+-sensitive fluorophores the use of two-photon released caged neurotransmitters has been suggested as it allows direct stimulation of visualized spines (Higley and Sabatini, 2012). In Higley and Sabatini 2012 further technical information can be found in relation to study Ca2+ in dendritic spines.
Furthermore, there are three methods for measuring Ca2+ influx in NMDA receptors that involve the measurement of 1) relative Ca2+ permeability, 2) channel blockage by Ca2+, and 3) fractional Ca2+ currents from whole-cell currents determined in the presence of high concentrations of intracellular Fura-2 (Traynelis et al., 2010).
In vivo, two-photon Ca2+ imaging using Ca2+-sensitive fluorescent indicators that measure changes in intracellular Ca2+ concentration as a readout for suprathreshold and subthreshold neuronal activity has also been used to study learning and memory in live rodents (Chen et al., 2013) The last two decades the neuronal function of the larval and adult zebrafish has been extensively studied using Ca2+ imaging methods. By applying simple Ca2+ indicators such as dextran or acetoxymethyl esters to more powerful genetically encoded Ca2+ indicators, zebrafish provides a transparent model where live Ca2+ imaging can be successfully achieved (Kettunen, 2012).
Fluorescent Ca2+ indicators have been also used as Pb2+ sensors in order to resolve spatiotemporal changes in intracellular Pb2+ in relation to cellular signaling and intracellular divalent metal homeostasis (Vijveberg and Westerink, 2012).
Intra-cellular calcium concentration can be measured in cell cultures with the calcium sensitive fluorescent dye Fura-2 AM and fluorescence microscopy. This technique appeared to be more sensitive than the plate-reader based assay Meijer et al., 2014).

Taxonomic applicability:
Ca2+ homeostatic system is known to be highly conserved throughout evolution and is present from humans to invertebrates (Case et al., 2007).

References:
Barhoumi R, Qian Y, Burghardt RC, Tiffany-Castiglioni E. (2010) Image analysis of Ca2+ signals as a basis for neurotoxicity assays: promises and challenges. Neurotoxicol Teratol. 32: 16-24.
Berridge MJ, Lipp P, Bootman MD. (2000) The versatility and universality of calcium signalling. Nat Rev Mol Cell Biol. 1:11-21.
Berridge MJ. (2012) Calcium signalling remodelling and disease. Biochem Soc Trans. 40: 297-309.
Blanke ML, VanDongen AMJ. (2009) Activation Mechanisms of the NMDA Receptor. In: Van Dongen AM, editor. Biology of the NMDA Receptor. Boca Raton (FL): CRC Press; Chapter 13. Available from: http://www.ncbi.nlm.nih.gov/books/NBK5274/
Calvo M, Villalobos C, Núñez L. (2015) Calcium imaging in neuron cell death. Methods Mol Biol. 1254: 73-85.
Case RM, Eisner D, Gurney A, Jones O, Muallem S, Verkhratsky A. (2007) Evolution of calcium homeostasis: from birth of the first cell to an omnipresent signalling system. Cell Calcium 42: 345-350.
Chen JL, Andermann ML, Keck T, Xu NL, Ziv Y. (2013) Imaging neuronal populations in behaving rodents: paradigms for studying neural circuits underlying behavior in the mammalian cortex. J Neurosci. 33: 17631-17640.
Clapham DE. (2007) Calcium signaling. Cell 131: 1047-1058.
Grienberger C, Konnerth A. (2012) Imaging calcium in neurons. Neuron 73: 862-885.
Hagenston AM, Bading H. (2011) Calcium Signaling in Synapse-to-Nucleus Communication. Cold Spring Harb Perspect Biol. 3: a004564.
Higley MJ, Sabatini BL. (2012) Calcium signalling in dendritic spines. Cold Spring Harb Perspect Biol. 4: a005686.
Kettunen P. (2012) Calcium imaging in the zebrafish. Adv Exp Med Biol. 740: 1039-1071.
Lewit-Bentley A, Réty S. (2000) EF-hand calcium-binding proteins. Curr Opin Struct Biol. 2000 Dec;10(6):637-43.
Meijer M, Hendriks HS, Heusinkveld HJ, Langeveld WT, Westerink RH. 2014. Comparison of plate reader-based methods with fluorescence microscopy for measurements of intracellular calcium levels for the assessment of in vitro neurotoxicity. Neurotoxicology 45: 31-37.
Neher E., Sakaba T. (2008). Multiple roles of calcium ions in the regulation of neurotransmitter release. Neuron 59: 861-872.
Traynelis S, Wollmuth LP, McBain CJ, Menniti FS, Vance KM, Ogden KK, Hansen KB, Yuan H, Myers SJ, Dingledine R. (2010) Glutamate receptor ion channels: structure, regulation, and function. Pharmacol Rev. 62: 405-496.
Vijverberg HP, Westerink RH. 2012. Sense in Pb2+ sensing. Toxicol Sci 130(1): 1-3.